Caption: A. Single strand annealing (SSA) converts homologous repeats (marked in green) to a single copy, by annealing complementary single-stranded DNA (ssDNA) ends within each repeat. Replication protein A (RPA) must be displaced to expose complementary ssDNA for annealing. B. Alternative end joining (aEJ) rejoins DNA ends without use of classical non-homologous end joining (cNHEJ) proteins. MH: microhomology. Frequent use of microhomology-mediated end joining (MMEJ) is typical but not a defining feature of aEJ. The figure depicts the action of DNA polymerase θ (Pol θ), an important aEJ mediator in mammalian cells. C. Microhomology-mediated template switching can arise when a free 3ʹ ssDNA end lacks an immediately available partner for recombination or rejoining. The persistent ssDNA end is thought to interact with ssDNA gaps in neighbouring DNA molecules, leading to the synthesis of a few hundred base pairs templated on the ectopic donor strand. Multiple rounds of microhomology-mediated or HR-mediated template switching can give rise to complex breakpoints in cancer and in developmental disorders.
Paper: DNA double strand break repair pathway choice in somatic mammalian cells. Ralph Scully, et al. Nat Rev Mol Cell Biol. ;20(11):698-714. PMC7315405, Figure 2
Pathway figure: Alternative DSB repair pathways
